Transporters (part 2 of 4)
KEGG BRITE hierarchy ko02000

## ABC transporters, prokaryotic type
    K23228 fhuB; ferric hydroxamate transport system permease protein
    K10829 fhuC; ferric hydroxamate transport system ATP-binding protein [EC:7.2.2.16]
  Ferric hydroxamate/heme transporter
    K25308 fhuD, ftsB, siuD; ferric hydroxamate/heme transport system substrate-binding protein
    K25288 fhuB, ftsC, siuB; ferric hydroxamate/heme transport system permease protein
    K25289 fhuG, ftsD, siuG; ferric hydroxamate/heme transport system permease protein
    K25290 fhuA, ftsA, siuA; ferric hydroxamate/heme transport system ATP-binding protein [EC:7.2.2.16]
  Heme transporter
    K25132 hmuT, phuT, bhuT, hemT; heme transport system substrate-binding protein
    K25133 hmuU, phuU, bhuU, hemU; heme transport system permease protein
    K10834 hmuV, phuV, bhuV, hemV; heme transport system ATP-binding protein [EC:7.6.2.5]
  Heme transporter
    K25113 htsA, isdE; heme transport system substrate-binding protein
    K25114 htsB, isdF; heme transport system permease protein
    K25115 htsC; heme transport system ATP-binding protein [EC:7.6.2.5]
    K25116 isdD; heme transport system membrane component
    K14193 isdA; iron-regulated surface determinant protein A
    K25117 isdB; iron-regulated surface determinant protein B
    K25118 isdC; iron-regulated surface determinant protein C
    K25119 shp; heme transport system cell surface heme-binding protein
    K25120 shr; heme sequestration protein
  Iron-siderophore transporter
    K23185 fepB; ferric enterobactin transport system substrate-binding protein
    K25287 desE; iron-desferrioxamine transport system substrate-binding protein
    K25286 fagD, cchF, irp1A, piaA; iron-siderophore transport system substrate-binding protein
    K23186 fepD, fagA, cchC, desH; iron-siderophore transport system permease protein
    K23187 fepG, fagB, cchD, desG; iron-siderophore transport system permease protein
    K23188 fepC, fagC, cchE, desF; iron-siderophore transport system ATP-binding protein [EC:7.2.2.17 7.2.2.-]
  Iron-siderophore transporter
    K25109 sirA, fecB, cbrA; iron-siderophore transport system substrate-binding protein
    K25110 sirB, fecC, cbrB; iron-siderophore transport system permease protein
    K25111 sirC, fecD, cbrC; iron-siderophore transport system permease protein
    K25130 fecE, cbrD; iron-siderophore transport system ATP-binding protein [EC:7.2.2.-]
  Iron-siderophore transporter
    K25282 yclQ, ceuA; iron-siderophore transport system substrate-binding protein
    K25283 yclO, ceuC; iron-siderophore transport system permease protein
    K25284 yclN, ceuB; iron-siderophore transport system permease protein
    K25285 yclP, ceuD; iron-siderophore transport system ATP-binding protein [EC:7.2.2.-]
  Iron complex transporter
    K02016 ABC.FEV.S; iron complex transport system substrate-binding protein
    K02015 ABC.FEV.P; iron complex transport system permease protein
    K02013 ABC.FEV.A; iron complex transport system ATP-binding protein [EC:7.2.2.-]
  Vitamin B12 transporter
    K06858 btuF; vitamin B12 transport system substrate-binding protein
    K06073 btuC; vitamin B12 transport system permease protein
    K06074 btuD; vitamin B12 transport system ATP-binding protein [EC:7.6.2.8]
  Cobalamin transporter
    K25034 btuF; cobalamin transport system substrate-binding protein
    K25027 btuC; cobalamin transport system permease protein
    K25028 btuD; cobalamin transport system ATP-binding protein [EC:7.6.2.8]
  Manganese transporter
    K11601 mntC; manganese transport system substrate-binding protein
    K11602 mntB; manganese transport system permease protein
    K11603 mntA; manganese transport system ATP-binding protein [EC:7.2.2.5]
  Manganese transporter
    K19975 mntC; manganese transport system substrate-binding protein
    K19976 mntB; manganese transport system permease protein
    K19973 mntA; manganese transport system ATP-binding protein [EC:7.2.2.5]
  Zinc transporter
    K09815 znuA; zinc transport system substrate-binding protein
    K09816 znuB; zinc transport system permease protein
    K09817 znuC; zinc transport system ATP-binding protein [EC:7.2.2.20]
  Iron/zinc/manganese/copper transporter
    K11704 mtsA; iron/zinc/manganese/copper transport system substrate-binding protein
    K11705 mtsC; iron/zinc/manganese/copper transport system permease protein
    K11706 mtsB; iron/zinc/manganese/copper transport system ATP-binding protein
  Manganese/iron transporter
    K11604 sitA; manganese/iron transport system substrate-binding protein
    K11605 sitC; manganese/iron transport system permease protein
    K11606 sitD; manganese/iron transport system permease protein
    K11607 sitB; manganese/iron transport system ATP-binding protein
  Manganese/zinc transporter
    K19971 psaA, scaA, sloC; manganese/zinc transport system substrate-binding protein
    K19972 psaC, scaB, sloB; manganese/zinc transport system permease protein
    K10830 psaB, scaC, sloA; manganese/zinc transport system ATP-binding protein [EC:7.2.2.5]
  Manganese/zinc/iron transporter
    K11707 troA, mntA, znuA; manganese/zinc/iron transport system substrate-binding protein
    K11708 troC, mntC, znuB; manganese/zinc/iron transport system permease protein
    K11709 troD, mntD, znuB; manganese/zinc/iron transport system permease protein
    K11710 troB, mntB, znuC; manganese/zinc/iron transport system ATP- binding protein [EC:7.2.2.5]
  Manganese/iron transporter
    K09818 ABC.MN.S; manganese/iron transport system substrate-binding protein
    K09819 ABC.MN.P; manganese/iron transport system permease protein
    K09820 ABC.MN.A; manganese/iron transport system ATP-binding protein
  Cobalt transporter
    K02009 cbiN; cobalt/nickel transport protein
    K02008 cbiQ; cobalt/nickel transport system permease protein
    K02007 cbiM; cobalt/nickel transport system permease protein
    K02006 cbiO; cobalt/nickel transport system ATP-binding protein
  Nickel transporter
    K10094 cbiK; nickel transport protein
    K16915 cbiL; nickel transport protein
    K02009 cbiN; cobalt/nickel transport protein
    K02008 cbiQ; cobalt/nickel transport system permease protein
    K02007 cbiM; cobalt/nickel transport system permease protein
    K02006 cbiO; cobalt/nickel transport system ATP-binding protein
  Biotin transporter
    K03523 bioY; biotin transport system substrate-specific component
    K16783 bioN; biotin transport system permease protein
    K16784 bioM; biotin transport system ATP-binding protein [EC:7.6.2.-]
  Energy-coupling factor transporter
    K03523 bioY; biotin transport system substrate-specific component
    K16923 qrtT; energy-coupling factor transport system substrate-specific component
    K16924 mtsT; energy-coupling factor transport system substrate-specific component
    K24620 ykoF; energy-coupling factor transport system substrate-specific component
    K16926 htsT; energy-coupling factor transport system substrate-specific component
    K16927 cbrT; energy-coupling factor transport system substrate-specific component
    K16928 mtaT; energy-coupling factor transport system substrate-specific component
    K16929 K16929; energy-coupling factor transport system substrate-specific component
    K16785 ecfT; energy-coupling factor transport system permease protein
    K16786 ecfA1; energy-coupling factor transport system ATP-binding protein [EC:7.-.-.-]
    K16787 ecfA2; energy-coupling factor transport system ATP-binding protein [EC:7.-.-.-]
    K01552 ecfA; energy-coupling factor transport system ATP-binding protein [EC:7.-.-.-]
    K24040 ecfTA; energy-coupling factor transport system permease/ATP-binding protein [EC:7.-.-.-]
    K16925 ykoE; energy-coupling factor transport system permease protein
  Putative zinc/manganese transporter
    K02077 ABC.ZM.S; zinc/manganese transport system substrate-binding protein
    K02075 ABC.ZM.P; zinc/manganese transport system permease protein
    K02074 ABC.ZM.A; zinc/manganese transport system ATP-binding protein
ABC-2 type and other transporters
  Multidrug/hemolysin transporter
    K11051 cylB; multidrug/hemolysin transport system permease protein
    K11050 cylA; multidrug/hemolysin transport system ATP-binding protein
  Capsular polysaccharide transporter
    K09688 kpsM; capsular polysaccharide transport system permease protein
    K10107 kpsE; capsular polysaccharide transport system permease protein
    K09689 kpsT; capsular polysaccharide transport system ATP-binding protein [EC:7.6.2.12]
  Vi polysaccharide transporter
    K22921 vexB; Vi polysaccharide transport system permease protein
    K22922 vexD; Vi polysaccharide transport system permease protein
    K22923 vexC; Vi polysaccharide transport system ATP-binding protein [EC:7.6.2.12]
  Homopolymeric O-antigen
    K09690 wzm, rfbA; homopolymeric O-antigen transport system permease protein
    K09691 wzt, rfbB; homopolymeric O-antigen transport system ATP-binding protein [EC:7.5.2.14]
  Lipopolysaccharide transporter
    K07091 lptF; lipopolysaccharide export system permease protein
    K11720 lptG; lipopolysaccharide export system permease protein
    K06861 lptB; lipopolysaccharide export system ATP-binding protein [EC:7.5.2.5]
  Teichoic acid transporter
    K09692 tagG; teichoic acid transport system permease protein
    K09693 tagH; teichoic acid transport system ATP-binding protein [EC:7.5.2.4]
  Lipooligosaccharide transporter
    K09694 nodJ; lipooligosaccharide transport system permease protein
    K09695 nodI; lipooligosaccharide transport system ATP-binding protein
  Sodium transporter
    K09696 natB; sodium transport system permease protein
    K09697 natA; sodium transport system ATP-binding protein [EC:7.2.2.4]
  Lantibiotic transporter
    K20459 nukF, mcdF, sboF; lantibiotic transport system ATP-binding protein
    K20460 nukE, mcdE, sboE; lantibiotic transport system permease protein
    K20461 nukG, mcdG, sboG; lantibiotic transport system permease protein
  Lantibiotic transporter
    K20491 nisE, spaE, cprB, epiE; lantibiotic transport system permease protein
    K20492 nisG, spaG, cprC; lantibiotic transport system permease protein
    K20494 epiG; lantibiotic transport system permease protein
    K20490 nisF, spaF, cprA, epiF; lantibiotic transport system ATP-binding protein
  Copper-processing transporter
    K19341 nosY; Cu-processing system permease protein
    K19340 nosF; Cu-processing system ATP-binding protein
  Gliding motility-associated transporter
    K25151 gldF; gliding motility-associated transport system permease protein
    K25152 gldA; gliding motility-associated transport system ATP-binding protein
    K25153 gldG; gliding motility-associatede transport system auxiliary component
  Putative peptide transporter
    K16916 yydJ; putative peptide transport system permease protein
    K16917 yydI; putative peptide transport system ATP-binding protein
  Hemin transporter
    K09813 hrtB; hemin transport system permease protein
    K09814 hrtA; hemin transport system ATP-binding protein [EC:7.6.2.-]
  Daunorubicin/doxorubicin transporter
    K25140 drrB; daunorubicin/doxorubicin transport system permease protein
    K25141 drrA; daunorubicin/doxorubicin transport system ATP-binding protein
  Oleandomycin transporter
    K18233 oleC5; oleandomycin transport system permease protein
    K18232 oleC4; oleandomycin transport system ATP-binding protein
  Pyoluteorin transporter
    K25187 pltK; pyoluteorin transport system permease protein
    K25188 pltJ; pyoluteorin transport system permease protein
    K25189 pltI; pyoluteorin transport system ATP-binding protein
    K25190 pltH; membrane fusion protein PltH
    K25184 pltN; outer membrane protein PltN
  Drug efflux transporter
    K25180 ybhR; drug efflux transport system permease protein
    K25181 ybhS; drug efflux transport system permease protein
    K25182 ybhF; drug efflux transport system ATP-binding protein
    K25183 ybhG; membrane fusion protein YbhG
  Linearmycin/streptolysin S transporer
    K25142 lnrN, sagI; linearmycin/streptolysin S transport system permease protein
    K25143 lnrM, sagH; linearmycin/streptolysin S transport system permease protein
    K25144 lnrL, sagG; linearmycin/streptolysin S transport system ATP-binding protein
  Bacitracin transporter
    K19310 bcrB; bacitracin transport system permease protein
    K19309 bcrA; bacitracin transport system ATP-binding protein
  Bacitracin transporter
    K11632 bceB, vraE; bacitracin transport system permease protein
    K11631 bceA, vraD; bacitracin transport system ATP-binding protein
  Bacitracin transporter
    K19084 braE, bceB; bacitracin transport system permease protein
    K19083 braD, bceA; bacitracin transport system ATP-binding protein
  Beta-exotoxin I transporter
    K25147 berB; beta-exotoxin I transport system permease protein
    K25148 berA; beta-exotoxin I transport system ATP-binding protein
  Polyether ionophore transporter
    K25149 narB; polyether ionophore transport system permease protein
    K25150 narA; polyether ionophore transport system ATP-binding protein
  Uncharacterized ABC transporter
    K11636 yxdM; putative ABC transport system permease protein
    K11635 yxdL; putative ABC transport system ATP-binding protein
  Cationic antimicrobial peptide transporter
    K19080 vraG; cationic antimicrobial peptide transport system permease protein
    K19079 vraF; cationic antimicrobial peptide transport system ATP-binding protein
  Fluoroquinolones transporter
    K16905 K16905; fluoroquinolone transport system permease protein
    K16906 K16906; fluoroquinolone transport system permease protein
    K16907 K16907; fluoroquinolone transport system ATP-binding protein [EC:7.6.2.-]
  Lipoprotein-releasing transporter
    K09808 lolC_E_F; lipoprotein-releasing system permease protein
    K09810 lolD; lipoprotein-releasing system ATP-binding protein [EC:7.6.2.-]
  Acetoin utilization transporter
    K16918 ytrF; acetoin utilization transport system permease protein
    K16919 ytrC_D; acetoin utilization transport system permease protein
    K16920 ytrE; acetoin utilization transport system ATP-binding protein
    K16921 ytrB; acetoin utilization transport system ATP-binding protein
  Antimicrobial peptide resistance transporter
    K24948 yknZ, yvrN; antimicrobial peptide resistance transport system permease protein
    K24949 yknY, yvrO; antimicrobial peptide resistance transport system ATP-binding protein [EC:7.6.2.-]
  Heterocyst specific transporter
    K25169 devC; DevC family ABC transport system permease protein
    K25170 devA; DevA family ABC transport system ATP-binding protein
    K25171 devB; membrane fusion protein DevB
    K25172 hgdD; heterocyst glycolipid deposition protein
  Heme transporter
    K02196 ccmD; heme exporter protein D
    K02195 ccmC; heme exporter protein C
    K02194 ccmB; heme exporter protein B
    K02193 ccmA; heme exporter protein A [EC:7.6.2.5]
  Cell division transporter
    K09811 ftsX; cell division transport system permease protein
    K09812 ftsE; cell division transport system ATP-binding protein
  Viologen exporter family transporter
    K25154 evrC; viologen exporter family transport system permease protein
    K25155 evrB; viologen exporter family transport system permease protein
    K25156 evrA; viologen exporter family transport system ATP-binding protein
  Antilisterial bacteriocin subtilosin biosynthesis transporter
    K27615 albD; antilisterial bacteriocin subtilosin biosynthesis transport system permease protein
    K27614 albC; antilisterial bacteriocin subtilosin biosynthesis transport system ATP-binding protein
  ABC-2 type transporter
    K25157 ecsB; ABC-2 type transport system permease protein
    K25158 ecsA; ABC-2 type transport system ATP-binding protein
    K25159 ecsC; protein EcsC
  ABC-2 type transporter
    K01992 ABC-2.P; ABC-2 type transport system permease protein
    K01990 ABC-2.A; ABC-2 type transport system ATP-binding protein
  Putative ABC transporter
    K02004 ABC.CD.P; putative ABC transport system permease protein
    K02003 ABC.CD.A; putative ABC transport system ATP-binding protein
  Orphan ABC ATPase
    K09013 sufC; Fe-S cluster assembly ATP-binding protein

## Solute carrier family (SLC)
SLC1: High-affinity glutamate and neutral amino acid transporter
  K05612 SLC1A1, EAAT3; solute carrier family 1 (neuronal/epithelial high affinity glutamate transporter), member 1
  K05613 SLC1A2, EAAT2; solute carrier family 1 (glial high affinity glutamate transporter), member 2
  K05614 SLC1A3, EAAT1; solute carrier family 1 (glial high affinity glutamate transporter), member 3
  K05615 SLC1A4, SATT; solute carrier family 1 (neutral amino acid transporter), member 4
  K05616 SLC1A5; solute carrier family 1 (neutral amino acid transporter), member 5
  K05617 SLC1A6, EAAT4; solute carrier family 1 (high affinity glutamate/aspartate transporter), member 6
  K05618 SLC1A7, EAAT5; solute carrier family 1 (glutamate transporter), member 7
SLC2: Facilitative GLUT transporter
  K07299 SLC2A1, GLUT1; MFS transporter, SP family, solute carrier family 2 (facilitated glucose transporter), member 1
  K07593 SLC2A2, GLUT2; MFS transporter, SP family, solute carrier family 2 (facilitated glucose transporter), member 2
  K08142 SLC2A3, GLUT3; MFS transporter, SP family, solute carrier family 2 (facilitated glucose transporter), member 3
  K07191 SLC2A4, GLUT4; MFS transporter, SP family, solute carrier family 2 (facilitated glucose transporter), member 4
  K08143 SLC2A5, GLUT5; MFS transporter, SP family, solute carrier family 2 (facilitated glucose/fructose transporter), member 5
  K08144 SLC2A6, GLUT6; MFS transporter, SP family, solute carrier family 2 (facilitated glucose transporter), member 6
  K12201 SLC2A7, GLUT7; MFS transporter, SP family, solute carrier family 2 (facilitated glucose/fructose transporter), member 7
  K08145 SLC2A8, GLUT8; MFS transporter, SP family, solute carrier family 2 (facilitated glucose transporter), member 8
  K08146 SLC2A9, GLUT9; MFS transporter, SP family, solute carrier family 2 (facilitated glucose transporter), member 9
  K08147 SLC2A10, GLUT10; MFS transporter, SP family, solute carrier family 2 (facilitated glucose transporter), member 10
  K08148 SLC2A11, GLUT11; MFS transporter, SP family, solute carrier family 2 (facilitated glucose transporter), member 11
  K08149 SLC2A12, GLUT12; MFS transporter, SP family, solute carrier family 2 (facilitated glucose transporter), member 12
  K08150 SLC2A13, ITR; MFS transporter, SP family, solute carrier family 2 (myo-inositol transporter), member 13
SLC3: Heavy subunits of the heteromeric amino acid transporters
  K14210 SLC3A1, RBAT; solute carrier family 3 (neutral and basic amino acid transporter), member 1
  K06519 SLC3A2, MDU1, CD98; solute carrier family 3, member 2
SLC4: Bicarbonate transporter
  K06573 SLC4A1, AE1, CD233; solute carrier family 4 (anion exchanger), member 1
  K13855 SLC4A2, AE2; solute carrier family 4 (anion exchanger), member 2
  K13856 SLC4A3, AE3; solute carrier family 4 (anion exchanger), member 3
  K13575 SLC4A4, NBC1; solute carrier family 4 (sodium bicarbonate cotransporter), member 4
  K13857 SLC4A5, NBC4; solute carrier family 4 (sodium bicarbonate cotransporter), member 5
  K13858 SLC4A7, NBC3; solute carrier family 4 (sodium bicarbonate cotransporter), member 7
  K13859 SLC4A8; solute carrier family 4 (sodium bicarbonate cotransporter), member 8
  K13860 SLC4A9, AE4; solute carrier family 4 (sodium bicarbonate cotransporter), member 9
  K13861 SLC4A10, NCBE; solute carrier family 4 (sodium bicarbonate transporter), member 10
  K13862 SLC4A11, BTR1; solute carrier family 4 (sodium borate transporter), member 11
SLC5: Sodium glucose cotransporter
  K14158 SLC5A1, SGLT1; solute carrier family 5 (sodium/glucose cotransporter), member 1
  K14382 SLC5A2, SGLT2; solute carrier family 5 (sodium/glucose cotransporter), member 2
  K14383 SLC5A3, SMIT; solute carrier family 5 (sodium/myo-inositol cotransporter), member 3
  K14384 SLC5A4, SGLT3; solute carrier family 5 (low affinity sodium-glucose cotransporter), member 4
  K14385 SLC5A5, NIS; solute carrier family 5 (sodium/iodide cotransporter), member 5
  K14386 SLC5A6, SMVT; solute carrier family 5 (sodium-dependent multivitamin transporter), member 6
  K14387 SLC5A7, CHT1; solute carrier family 5 (high affinity choline transporter), member 7
  K14388 SLC5A8_12, SMCT; solute carrier family 5 (sodium-coupled monocarboxylate transporter), member 8/12
  K14389 SLC5A9, SGLT4; solute carrier family 5 (sodium/glucose cotransporter), member 9
  K14390 SLC5A10, SGLT5; solute carrier family 5 (sodium/glucose cotransporter), member 10
  K14391 SLC5A11, SMIT2, SGLT6; solute carrier family 5 (sodium/myo-inositol cotransporter), member 11
SLC6: Sodium- and chloride-dependent neurotransmitter transporter
  K05034 SLC6A1, GAT1; solute carrier family 6 (neurotransmitter transporter, GABA) member 1
  K05035 SLC6A2, NET; solute carrier family 6 (neurotransmitter transporter, noradrenalin) member 2
  K05036 SLC6A3, DAT; solute carrier family 6 (neurotransmitter transporter, dopamine) member 3
  K05037 SLC6A4, SERT; solute carrier family 6 (neurotransmitter transporter, serotonin) member 4
  K05038 SLC6A5_9, GLYT; solute carrier family 6 (neurotransmitter transporter, glycine) member 5/9
  K05039 SLC6A6, TAUT; solute carrier family 6 (neurotransmitter transporter, taurine) member 6
  K05040 SLC6A7, PROT; solute carrier family 6 (neurotransmitter transporter, L-proline) member 7
  K05041 SLC6A8, CT1; solute carrier family 6 (neurotransmitter transporter, creatine) member 8
  K05044 SLC6A11, GAT3; solute carrier family 6 (neurotransmitter transporter, GABA) member 11
  K05045 SLC6A12, BGT1; solute carrier family 6 (neurotransmitter transporter, betaine/GABA) member 12
  K05046 SLC6A13, GAT2; solute carrier family 6 (neurotransmitter transporter, GABA) member 13
  K05047 SLC6A14; solute carrier family 6 (neurotransmitter transporter) member 14
  K05048 SLC6A15S; solute carrier family 6 (neurotransmitter transporter, amino acid/orphan) member 15/16/17/18/20
  K05334 SLC6A19; solute carrier family 6 (neurotransmitter transporter) member 19
  K05336 SLC6AN; solute carrier family 6 (neurotransmitter transporter), invertebrate
SLC7: Cationic amino acid transporter/glycoprotein-associated
  K13863 SLC7A1, ATRC1; solute carrier family 7 (cationic amino acid transporter), member 1
  K13864 SLC7A2, ATRC2; solute carrier family 7 (cationic amino acid transporter), member 2
  K13865 SLC7A3, ATRC3; solute carrier family 7 (cationic amino acid transporter), member 3
  K13866 SLC7A4; solute carrier family 7 (cationic amino acid transporter), member 4
  K13780 SLC7A5, LAT1; solute carrier family 7 (L-type amino acid transporter), member 5
  K13872 SLC7A6; solute carrier family 7 (L-type amino acid transporter), member 6
  K13867 SLC7A7; solute carrier family 7 (L-type amino acid transporter), member 7
  K13781 SLC7A8, LAT2; solute carrier family 7 (L-type amino acid transporter), member 8
  K13868 SLC7A9_15, BAT1; solute carrier family 7 (L-type amino acid transporter), member 9/15
  K13782 SLC7A10, ASC1; solute carrier family 7 (D/L-type amino acid transporter), member 10
  K13869 SLC7A11; solute carrier family 7 (L-type amino acid transporter), member 11
  K13870 SLC7A12_13, AGT1; solute carrier family 7 (L-type amino acid transporter), member 12/13
  K13871 SLC7A14; solute carrier family 7 (cationic amino acid transporter), member 14
SLC8: Na+/Ca2+ exchanger
  K05849 SLC8A, NCX; solute carrier family 8 (sodium/calcium exchanger)
SLC9: Na+/H+ exchanger
  K05742 SLC9A1, NHE1; solute carrier family 9 (sodium/hydrogen exchanger), member 1
  K14722 SLC9A2, NHE2; solute carrier family 9 (sodium/hydrogen exchanger), member 2
  K12040 SLC9A3, NHE3; solute carrier family 9 (sodium/hydrogen exchanger), member 3
  K13961 SLC9A4, NHE4; solute carrier family 9 (sodium/hydrogen exchanger), member 4
  K14723 SLC9A5, NHE5; solute carrier family 9 (sodium/hydrogen exchanger), member 5
  K12041 SLC9A6_7, NHE6_7; solute carrier family 9 (sodium/hydrogen exchanger), member 6/7
  K14724 SLC9A8, NHE8; solute carrier family 9 (sodium/hydrogen exchanger), member 8
  K14725 SLC9A9, NHE9; solute carrier family 9 (sodium/hydrogen exchanger), member 9
  K14726 SLC9A10_11; solute carrier family 9 (sodium/hydrogen exchanger), member 10/11
  K23994 SLC9B1_2; solute carrier family 9B (sodium/hydrogen exchanger), member 1/2
SLC10: Sodium bile salt cotransporter
  K14341 SLC10A1, NTCP; solute carrier family 10 (sodium/bile acid cotransporter), member 1
  K14342 SLC10A2, ASBT; solute carrier family 10 (sodium/bile acid cotransporter), member 2
  K14343 SLC10A3_5; solute carrier family 10 (sodium/bile acid cotransporter), member 3/5
  K14344 SLC10A4; solute carrier family 10 (sodium/bile acid cotransporter), member 4
  K14346 SLC10A6, SOAT; solute carrier family 10 (sodium/bile acid cotransporter), member 6
  K14347 SLC10A7, P7; solute carrier family 10 (sodium/bile acid cotransporter), member 7
SLC11: Proton-coupled metal ion transporter
  K12347 SLC11A1, NRAMP1; natural resistance-associated macrophage protein 1
  K21398 SLC11A2, DMT1, NRAMP2; natural resistance-associated macrophage protein 2
SLC12: Electroneutral cation-coupled Cl cotransporter
  K14425 SLC12A1, NKCC2; solute carrier family 12 (sodium/potassium/chloride transporter), member 1
  K10951 SLC12A2, NKCC1; solute carrier family 12 (sodium/potassium/chloride transporter), member 2
  K14426 SLC12A3, TSC; solute carrier family 12 (sodium/chloride transporter), member 3
  K14427 SLC12A4_6, KCC1_3; solute carrier family 12 (potassium/chloride transporter), member 4/6
  K23967 SLC12A5, KCC2; solute carrier family 12 (potassium/chloride transporter), member 5
  K13627 SLC12A7, KCC4; solute carrier family 12 (potassium/chloride transporter), member 7
  K14428 SLC12A8, CCC9; solute carrier family 12 (potassium/chloride transporters), member 8
  K14429 SLC12A9, CCC6; solute carrier family 12 (potassium/chloride transporters), member 9
SLC13: Human Na+-sulfate/carboxylate cotransporter
  K14444 SLC13A1_4; solute carrier family 13 (sodium/sulfate cotransporter), member 1/4
  K14445 SLC13A2_3_5; solute carrier family 13 (sodium-dependent dicarboxylate transporter), member 2/3/5
SLC14: Urea transporter
  K08716 SLC14A; solute carrier family 14 (urea transporter)
SLC15: Proton oligopeptide cotransporter
  K14206 SLC15A1, PEPT1; solute carrier family 15 (oligopeptide transporter), member 1
  K14637 SLC15A2, PEPT2; solute carrier family 15 (oligopeptide transporter), member 2
  K14638 SLC15A3_4, PHT, NPF8; solute carrier family 15 (peptide/histidine transporter), member 3/4
  K14639 SLC15A5; solute carrier family 15, member 5
SLC16: Monocarboxylate transporter
  K08179 SLC16A1; MFS transporter, MCT family, solute carrier family 16 (monocarboxylic acid transporters), member 1
  K08231 SLC16A2; MFS transporter, MCT family, solute carrier family 16 (monocarboxylic acid transporters), member 2
  K08180 SLC16A3; MFS transporter, MCT family, solute carrier family 16 (monocarboxylic acid transporters), member 3
  K08181 SLC16A4; MFS transporter, MCT family, solute carrier family 16 (monocarboxylic acid transporters), member 4
  K08182 SLC16A5; MFS transporter, MCT family, solute carrier family 16 (monocarboxylic acid transporters), member 5
  K08183 SLC16A6; MFS transporter, MCT family, solute carrier family 16 (monocarboxylic acid transporters), member 6
  K08184 SLC16A7; MFS transporter, MCT family, solute carrier family 16 (monocarboxylic acid transporters), member 7
  K08185 SLC16A8; MFS transporter, MCT family, solute carrier family 16 (monocarboxylic acid transporters), member 8
  K08186 SLC16A9; MFS transporter, MCT family, solute carrier family 16 (monocarboxylic acid transporters), member 9
  K08187 SLC16A10; MFS transporter, MCT family, solute carrier family 16 (monocarboxylic acid transporters), member 10
  K08188 SLC16A11; MFS transporter, MCT family, solute carrier family 16 (monocarboxylic acid transporters), member 11
  K11810 SLC16A12; MFS transporter, MCT family, solute carrier family 16 (monocarboxylic acid transporters), member 12
  K08189 SLC16A13; MFS transporter, MCT family, solute carrier family 16 (monocarboxylic acid transporters), member 13
  K08190 SLC16A14; MFS transporter, MCT family, solute carrier family 16 (monocarboxylic acid transporters), member 14
SLC17: Vesicular glutamate transporter
  K12300 SLC17A1S; MFS transporter, ACS family, solute carrier family 17 (sodium-dependent inorganic phosphate cotransporter), member 1/2/3/4
  K12301 SLC17A5; MFS transporter, ACS family, solute carrier family 17 (sodium-dependent inorganic phosphate cotransporter), member 5
  K12302 SLC17A6_7_8; MFS transporter, ACS family, solute carrier family 17 (sodium-dependent inorganic phosphate cotransporter), member 6/7/8
  K12303 SLC17A9; MFS transporter, ACS family, solute carrier family 17 (sodium-dependent inorganic phosphate cotransporter), member 9
  K08193 SLC17A; MFS transporter, ACS family, solute carrier family 17 (sodium-dependent inorganic phosphate cotransporter), other
SLC18: Vesicular amine transporter
  K08155 SLC18A1_2, VMAT; MFS transporter, DHA1 family, solute carrier family 18 (vesicular amine transporter), member A1/2
  K14636 SLC18A3, VACHT; MFS transporter, DHA1 family, solute carrier family 18 (vesicular acetylcholine transporter), member A3
  K28754 SLC18B1, VPAT; MFS transporter, DHA1 family, solute carrier family 18 (vesicular polyamine transporter), member B1
SLC19: Folate/thiamine transporter
  K14609 SLC19A1, RFC1; solute carrier family 19 (folate transporter), member 1
  K14610 SLC19A2_3, THTR; solute carrier family 19 (thiamine transporter), member 2/3
SLC20: Type III Na+-phosphate cotransporter
  K14640 SLC20A, PIT; solute carrier family 20 (sodium-dependent phosphate transporter)
SLC21/ASLCO: Organic anion transporter
  K03460 SLCO1A; solute carrier organic anion transporter family, member 1A
  K05043 SLCO1B; solute carrier organic anion transporter family, member 1B
  K08747 SLCO1C; solute carrier organic anion transporter family, member 1C
  K14345 SLCO2A; solute carrier organic anion transporter family, member 2A
  K14352 SLCO2B; solute carrier organic anion transporter family, member 2B
  K14353 SLCO3A; solute carrier organic anion transporter family, member 3A
  K14354 SLCO4A; solute carrier organic anion transporter family, member 4A
  K14355 SLCO4C; solute carrier organic anion transporter family, member 4C
  K14356 SLCO5A; solute carrier organic anion transporter family, member 5A
  K14357 SLCO6A; solute carrier organic anion transporter family, member 6A
SLC22: Organic cation/anion/zwitterion transporter
  K08198 SLC22A1, OCT1; MFS transporter, OCT family, solute carrier family 22 (organic cation transporter), member 1
  K08199 SLC22A2, OCT2; MFS transporter, OCT family, solute carrier family 22 (organic cation transporter), member 2
  K08200 SLC22A3, OCT3; MFS transporter, OCT family, solute carrier family 22 (organic cation transporter), member 3
  K08202 SLC22A4_5_21, OCTN; MFS transporter, OCT family, solute carrier family 22 (organic cation transporter), member 4/5/21
  K08203 SLC22A6, OAT1; MFS transporter, OCT family, solute carrier family 22 (organic anion transporter), member 6
  K08204 SLC22A7, OAT2; MFS transporter, OCT family, solute carrier family 22 (organic anion transporter), member 7
  K08205 SLC22A8, OAT3; MFS transporter, OCT family, solute carrier family 22 (organic anion transporter), member 8
  K08206 SLC22A9S; MFS transporter, OCT family, solute carrier family 22 (organic anion/cation transporter), member 9/10/24/25
  K08207 SLC22A11, OAT4; MFS transporter, OCT family, solute carrier family 22 (organic anion/cation transporter), member 11
  K08208 SLC22A12, URAT1; MFS transporter, OCT family, solute carrier family 22 (organic anion/cation transporter), member 12
  K08209 SLC22A13; MFS transporter, OCT family, solute carrier family 22 (organic cation transporter), member 13
  K08210 SLC22A14; MFS transporter, OCT family, solute carrier family 22 (organic cation transporter), member 14
  K08211 SLC22A15; MFS transporter, OCT family, solute carrier family 22 (organic cation transporter), member 15
  K08212 SLC22A16; MFS transporter, OCT family, solute carrier family 22 (organic cation transporter), member 16
  K08213 SLC22A17; MFS transporter, OCT family, solute carrier family 22 (organic cation transporter), member 17
  K08216 SLC22A20; MFS transporter, OCT family, solute carrier family 22 (organic anion transporter), member 20
  K28446 SLC22A22; solute carrier family 22 (prostaglandin-specific organic anion transporter), member 22
  K08215 SLC22A23; MFS transporter, OCT family, solute carrier family 22 (organic anion transporter), member 23
  K28826 CART; MFS transporter, OCT family, carcinine transporter
  K28827 BALAT; MFS transporter, OCT family, beta-alanine transporter
  K08201 OCT; MFS transporter, OCT family, organic cation/carnitine transporter
SLC23: Na+-dependent ascorbic acid transporter
  K14611 SLC23A1, SVCT1; solute carrier family 23 (nucleobase transporter), member 1
  K23717 SLC23A2, SVCT2; solute carrier family 23 (nucleobase transporter), member 2
  K14612 SLC23A3, SVCT3; solute carrier family 23 (nucleobase transporter), member 3
SLC24: Na+/(Ca2+-K+) exchanger
  K13749 SLC24A1, NCKX1; solute carrier family 24 (sodium/potassium/calcium exchanger), member 1
  K13750 SLC24A2, NCKX2; solute carrier family 24 (sodium/potassium/calcium exchanger), member 2
  K13751 SLC24A3, NCKX3; solute carrier family 24 (sodium/potassium/calcium exchanger), member 3
  K13752 SLC24A4, NCKX4; solute carrier family 24 (sodium/potassium/calcium exchanger), member 4
  K13753 SLC24A5, NCKX5; solute carrier family 24 (sodium/potassium/calcium exchanger), member 5
  K13754 SLC24A6, NCKX6; solute carrier family 24 (sodium/potassium/calcium exchanger), member 6
SLC25: Mitochondrial carrier
  K15100 SLC25A1, CTP; solute carrier family 25 (mitochondrial citrate transporter), member 1
  K15101 SLC25A2_15, ORNT; solute carrier family 25 (mitochondrial ornithine transporter) member 2/15
  K15102 SLC25A3, PHC, PIC; solute carrier family 25 (mitochondrial phosphate transporter), member 3
  K05863 SLC25A4S, ANT; solute carrier family 25 (mitochondrial adenine nucleotide translocator), member 4/5/6/31
  K08769 UCP1, SLC25A7; solute carrier family 25 (mitochondrial uncoupling protein), member 7
  K15103 UCP2_3, SLC25A8_9; solute carrier family 25 (mitochondrial uncoupling protein), member 8/9
  K13577 SLC25A10, DIC; solute carrier family 25 (mitochondrial dicarboxylate transporter), member 10
  K15104 SLC25A11, OGC; solute carrier family 25 (mitochondrial oxoglutarate transporter), member 11
  K15105 SLC25A12_13, AGC; solute carrier family 25 (mitochondrial aspartate/glutamate transporter), member 12/13
  K15106 SLC25A14_30; solute carrier family 25 (mitochondrial carrier), member 14/30
  K15084 SLC25A16, GDA, LEU5; solute carrier family 25 (mitochondrial carrier protein), member 16
  K13354 SLC25A17, PMP34; solute carrier family 25 (peroxisomal adenine nucleotide transporter), member 17
  K15107 SLC25A18_22, GC; solute carrier family 25 (mitochondrial glutamate transporter), member 18/22
  K15108 SLC25A19, DNC, TPC1; solute carrier family 25 (mitochondrial thiamine pyrophosphate transporter), member 19
  K15109 SLC25A20, CACT, CAC, CRC1; solute carrier family 25 (mitochondrial carnitine/acylcarnitine transporter), member 20
  K15110 SLC25A21, ODC; solute carrier family 25 (mitochondrial 2-oxodicarboxylate transporter), member 21
  K14684 SLC25A23S; solute carrier family 25 (mitochondrial adenine nucleotide transporter), member 23/24/25/41
  K15111 SLC25A26; solute carrier family 25 (mitochondrial S-adenosylmethionine transporter), member 26
  K15112 SLC25A27, UCP4; solute carrier family 25 (mitochondrial uncoupling protein), member 27
  K15113 SLC25A28_37, MFRN; solute carrier family 25 (mitochondrial iron transporter), member 28/37
  K28105 SLC25A29, CACL; solute carrier family 25 (mitochondrial basic amino acids transporter), member 29
  K15115 SLC25A32, MFT; solute carrier family 25 (mitochondrial folate transporter), member 32
  K15116 SLC25A33_36, RIM2; solute carrier family 25, member 33/36
  K15117 SLC25A34_35, OAC1; solute carrier family 25, member 34/35
  K15118 SLC25A38; solute carrier family 25, member 38
  K15119 SLC25A39_40; solute carrier family 25, member 39/40
  K15085 SLC25A42; solute carrier family 25, member 42
  K15120 SLC25A43; solute carrier family 25, member 43
  K15121 SLC25A44; solute carrier family 25, member 44
  K15123 SLC25A45_47; solute carrier family 25, member 45/47
  K03454 SLC25A46; solute carrier family 25, member 46
  K15124 SLC25A48; solute carrier family 25, member 48
  K26152 SLC25A51_52; solute carrier family 25 (mitochondrial nicotinamide adenine dinucleotide transporter), member 51/52
  K15114 ORT1; mitochondrial ornithine carrier protein
  K17885 MTCH; mitochondrial carrier
SLC26: Multifunctional anion exchanger
  K14700 SLC26A1, SAT1; solute carrier family 26 (sulfate anion transporter), member 1
  K14701 SLC26A2, DTD; solute carrier family 26 (sulfate anion transporter), member 2
  K14078 SLC26A3, DRA; solute carrier family 26 (chloride anion exchanger), member 3
  K14702 SLC26A4, PDS; solute carrier family 26 (sodium-independent chloride/iodide transporter), member 4
  K14703 SLC26A5, PRES; solute carrier family 26, member 5
  K14704 SLC26A6; solute carrier family 26 (sulfate anion transporter), member 6
  K13962 SLC26A7, SUT2; solute carrier family 26 (anion exchange transporter), member 7
  K14705 SLC26A8, TAT1; solute carrier family 26 (testis anion transporter), member 8
  K14706 SLC26A9; solute carrier family 26 (sulfate anion transporter), member 9
  K14707 SLC26A10; solute carrier family 26, member 10
  K14708 SLC26A11; solute carrier family 26 (sodium-independent sulfate anion transporter), member 11
  K14453 K14453; solute carrier family 26, other
SLC27: Fatty acid transporter
  K08745 SLC27A1_4, FATP1_4; solute carrier family 27 (fatty acid transporter), member 1/4 [EC:6.2.1.-]
  K08746 SLC27A2, FACVL1, FATP2; solute carrier family 27 (fatty acid transporter), member 2 [EC:6.2.1.- 6.2.1.3]
  K08772 SLC27A3, FATP3; solute carrier family 27 (fatty acid transporter), member 3 [EC:6.2.1.-]
  K08748 SLC27A5, FATP5; solute carrier family 27 (fatty acid transporter), member 5 [EC:6.2.1.7]
  K08749 SLC27A6, FATP6; solute carrier family 27 (fatty acid transporter), member 6
SLC28: Na+-coupled nucleoside transporter
  K11536 SLC28A; pyrimidine nucleoside transport protein
SLC29: Facilitative nucleoside transporter
  K15014 SLC29A1_2_3, ENT1_2_3; solute carrier family 29 (equilibrative nucleoside transporter), member 1/2/3
  K03323 SLC29A4, ENT4; solute carrier family 29 (equilibrative nucleoside transporter), member 4
SLC30: Zinc efflux transporter
  K14688 SLC30A1, ZNT1; solute carrier family 30 (zinc transporter), member 1
  K14689 SLC30A2, ZNT2; solute carrier family 30 (zinc transporter), member 2
  K14690 SLC30A3, ZNT3; solute carrier family 30 (zinc transporter), member 3
  K14691 SLC30A4, ZNT4; solute carrier family 30 (zinc transporter), member 4
  K14692 SLC30A5_7, ZNT5_7, MTP, MSC2; solute carrier family 30 (zinc transporter), member 5/7
  K14693 SLC30A6, ZNT6; solute carrier family 30 (zinc transporter), member 6
  K14695 SLC30A8, ZNT8; solute carrier family 30 (zinc transporter), member 8
  K14696 SLC30A9, ZNT9; solute carrier family 30 (zinc transporter), member 9
  K14697 SLC30A10, ZNT10; solute carrier family 30 (zinc transporter), member 10
  K14694 SLC30A11, ZNT11; solute carrier family 30 (zinc transporter), member 11
SLC31: Copper transporter
  K14686 SLC31A1, CTR1; solute carrier family 31 (copper transporter), member 1
  K14687 SLC31A2, CTR2; solute carrier family 31 (copper transporter), member 2
SLC32: Vesicular inhibitory amino acid transporter
  K15015 SLC32A, VGAT; solute carrier family 32 (vesicular inhibitory amino acid transporter)
SLC33: Acetyl-CoA transporter
  K03372 SLC33A1, ACATN; MFS transporter, PAT family, solute carrier family 33 (acetyl-CoA transportor), member 1 [EC:2.3.1.-]
SLC34: Type II Na+-phosphate cotransporter
  K14683 SLC34A, NPT, nptA; solute carrier family 34 (sodium-dependent phosphate cotransporter)
SLC35: Nucleoside-sugar transporter
  K15272 SLC35A1_2_3; solute carrier family 35 (UDP-sugar transporter), member A1/2/3
  K15273 SLC35A4; solute carrier family 35 (probable UDP-sugar transporter), member A4
  K15274 SLC35A5; solute carrier family 35 (probable UDP-sugar transporter), member A5
  K15275 SLC35B1; solute carrier family 35 (UDP-galactose transporter), member B1
  K15276 SLC35B2, PAPST1; solute carrier family 35 (adenosine 3'-phospho 5'-phosphosulfate transporter), member B2
  K15277 SLC35B3, PAPST2; solute carrier family 35 (adenosine 3'-phospho 5'-phosphosulfate transporter), member B3
  K15278 SLC35B4, YEA4; solute carrier family 35 (UDP-xylose/UDP-N-acetylglucosamine transporter), member B4
  K15279 SLC35C1, FUCT1; solute carrier family 35 (GDP-fucose transporter), member C1
  K15280 SLC35C2; solute carrier family 35, member C2
  K15281 SLC35D1_2_3; solute carrier family 35 (UDP-glucuronate/UDP-N-acetylgalactosamine transporter), member D1/2/3
  K26220 SLC35D4, TMEM241; solute carrier family 35 (UDP-N-acetylglucosamine transporter), member D4
  K15283 SLC35E1; solute carrier family 35, member E1
  K15284 SLC35E2; solute carrier family 35, member E2
  K15285 SLC35E3; solute carrier family 35, member E3
  K15286 SLC35E4; solute carrier family 35, member E4
  K15287 SLC35F1_2; solute carrier family 35, member F1/2
  K15288 SLC35F3_4; solute carrier family 35, member F3/4
  K15289 SLC35F5; solute carrier family 35, member F5
  K28432 SLC35F6; solute carrier family 35, member F6
  K28433 SLC35G; solute carrier family 35, member G
SLC36: Proton-coupled amino acid transporter
  K14209 SLC36A, PAT; solute carrier family 36 (proton-coupled amino acid transporter)
SLC37: Sugar-phosphate/phosphate exchanger
  K13783 SLC37A1_2; MFS transporter, OPA family, solute carrier family 37 (glycerol-3-phosphate transporter), member 1/2
  K03447 SLC37A3; MFS transporter, OPA family, solute carrier family 37 (glycerol-3-phosphate transporter), member 3
  K08171 SLC37A4; MFS transporter, OPA family, solute carrier family 37 (glycerol-6-phosphate transporter), member 4
SLC38: System A and System N sodium-coupled neutral amino acid transporter
  K14990 SLC38A1, SNAT1, GLNT; solute carrier family 38 (sodium-coupled neutral amino acid transporter), member 1
  K14207 SLC38A2, SNAT2; solute carrier family 38 (sodium-coupled neutral amino acid transporter), member 2
  K13576 SLC38A3, SNAT3; solute carrier family 38 (sodium-coupled neutral amino acid transporter), member 3
  K14991 SLC38A4, SNAT4; solute carrier family 38 (sodium-coupled neutral amino acid transporter), member 4
  K14992 SLC38A5, SNAT5; solute carrier family 38 (sodium-coupled neutral amino acid transporter), member 5
  K14993 SLC38A6, SNAT6; solute carrier family 38 (sodium-coupled neutral amino acid transporter), member 6
  K14994 SLC38A7_8; solute carrier family 38 (sodium-coupled neutral amino acid transporter), member 7/8
  K14995 SLC38A9; solute carrier family 38 (sodium-coupled neutral amino acid transporter), member 9
  K14996 SLC38A10; solute carrier family 38 (sodium-coupled neutral amino acid transporter), member 10
  K14997 SLC38A11; solute carrier family 38 (sodium-coupled neutral amino acid transporter), member 11
  K28671 AVT5_6_7; vacuolar amino acid transporter 5/6/7
SLC39: Metal ion transporter
  K14709 SLC39A1_2_3, ZIP1_2_3; solute carrier family 39 (zinc transporter), member 1/2/3
  K14710 SLC39A4, ZIP4; solute carrier family 39 (zinc transporter), member 4
  K14711 SLC39A5, ZIP5; solute carrier family 39 (zinc transporter), member 5
  K14712 SLC39A6, LIV1, ZIP6; solute carrier family 39 (zinc transporter), member 6
  K14713 SLC39A7, KE4, ZIP7; solute carrier family 39 (zinc transporter), member 7
  K14714 SLC39A8, ZIP8; solute carrier family 39 (zinc transporter), member 8
  K14715 SLC39A9, ZIP9; solute carrier family 39 (zinc transporter), member 9
  K14716 SLC39A10, ZIP10; solute carrier family 39 (zinc transporter), member 10
  K14717 SLC39A11, ZIP11; solute carrier family 39 (zinc transporter), member 11
  K14718 SLC39A12, ZIP12; solute carrier family 39 (zinc transporter), member 12
  K14719 SLC39A13, ZIP13; solute carrier family 39 (zinc transporter), member 13
  K14720 SLC39A14, ZIP14; solute carrier family 39 (zinc transporter), member 14
SLC40: Basolateral iron transporter
  K14685 SLC40A1, FPN1; solute carrier family 40 (iron-regulated transporter), member 1
SLC41: MgtE-like magnesium transporter
  K15122 SLC41A; solute carrier family 41
SLC42: Rh ammonium transporter
  K06580 SLC42A, RHAG, RHBG, RHCG, CD241; ammonium transporter Rh
SLC43: Na+-independent, system-L-like amino acid transporter
